Organism: Homo sapiens
Source: UbiBrowser, known E3 ligase substrates

Substrates (26):
- H2AC20 (H2A clustered histone 20): PMID 11927591
- NR1H3 (nuclear receptor subfamily 1 group H member 3): PMID 19164445
- PGR (progesterone receptor): PMID 21531767
- BRCA1 (BRCA1 DNA repair associated): PMID 19117993
- RBBP8 (RB binding protein 8, endonuclease): PMID 16818604
- H2BC1 (H2B clustered histone 1): PMID 22199232
- NF2 (NF2, moesin-ezrin-radixin like (MERLIN) tumor suppressor): PMID 30918126
- POU2F1 (POU class 2 homeobox 1): PMID 29330289
- ERCC6 (ERCC excision repair 6, chromatin remodeling factor): PMID 21756275
- CCNB1 (cyclin B1): PMID 23246971
- BARD1 (BRCA1 associated RING domain 1): PMID 19117993
- PSMA7 (proteasome 20S subunit alpha 7): PMID 25620702
- H2AX (H2A.X variant histone): PMID 11927591
- H2AC1 (H2A clustered histone 1): PMID 11927591
- NPM1 (nucleophosmin 1): PMID 19117993
- FANCD2 (FA complementation group D2): PMID 12887909
- CDC25C (cell division cycle 25C): PMID 23246971
- TOP2A (DNA topoisomerase II alpha): PMID 22199232; PMID 18162055
- TUBG1 (tubulin gamma 1): PMID 22199232
- H2AC4 (H2A clustered histone 4): PMID 25131202; PMID 25131202
- CLSPN (claspin): PMID 22863316
- POLR2H (RNA polymerase II, I and III subunit H): PMID 17283126
- POLR2A (RNA polymerase II subunit A): PMID 15886201
- AKT1 (AKT serine/threonine kinase 1): PMID 19074868
- H2AC11 (H2A clustered histone 11): PMID 12431996
- ESR1 (estrogen receptor 1): PMID 17392432

E3 family: RING
E3 ubiquitin ligase: BRCA1 (BRCA1 DNA repair associated)
